# The Amino Acid/Auxin Permease (AAAP) Family (TC 2.A.18) (part 1 of 2)

Transporter Classification Database family. Class 2: Electrochemical Potential-driven Transporters; subclass 2.A: Porters (uniporters, symporters, antiporters). Superfamily: APC Superfamily. 72 transport systems.

2.A.18.1.1  The auxin:H+ symporter catalyzes auxin influx, AUX, AUX1, AUX-1, or LAX (Reinhardt et al., 2003; Carraro et al., 2012). In the PILS (Pin-like) family; members are located in the endoplasmic reticular membrane (Balzan et al. 2014). Expression patterns of PILS family members have been studied (Mohanta et al. 2015) and are involved in determining the first pod height (FPH), a quantitative trait in soybean [Glycine max (L.) Merr.] that affects mechanized harvesting (Jiang et al. 2018). Auxin regulates several aspects of plant growth and development, and is predominantly synthesized in the shoot apex and developing leaf primordia, and from there it is transported to the target tissues e.g., roots. It is essential for root development, root gravitropism, root hair development, vascular patterning, seed germination, apical hook formation, leaf morphogenesis, phyllotactic patterning, female gametophyte development, embryo development and the regulation of plant responses to abiotic stresses (Swarup and Bhosale 2019). The structural basis for auxin binding and transport by AUX1has been summarized (Jing et al. 2025).
Example: Aux-1 of Arabidopsis thaliana [Plants]
Substrates: hydron, auxin
Protein: AUX1 (Q96247) - Auxin transporter protein 1 - Arabidopsis thaliana (Mouse-ear cress) - 10 TMS - Cell membrane / Multi-pass membrane protein
PMIDs: 8688077, 10617197, 14593172, 16667854, 8278539, 11536712, 7768447, 9032965, 9697346, 10036773, 9484486, 10205161, 11266581, 11641271, 11260496, 11161055, 11864575, 12481073, 11910006, 15486104
Pfam: PF01490

2.A.18.1.2  Auxin transporter-like protein 3, LAX3, of 470 aas and 11 - 12 TMSs. It is a carrier protein involved in proton-driven auxin influx. It mediates the formation of auxin gradients from developing leaves (sites of auxin biosynthesis) to tips by contributing to the loading of auxin in vascular tissues and facilitating acropetal (base to tip) auxin transport within inner tissues of the root apex, and basipetal (tip to base) auxin transport within outer tissues of the root apex. The structures and mechanism of the AUX/LAX transporters involved in auxin import have been reported (Ung et al. 2025).
Example: LAX3 of Arabidopsis thaliana
Substrates: auxin
Protein: LAX3 (Q9CA25) - Auxin transporter-like protein 3 - Arabidopsis thaliana (Mouse-ear cress) - 10 TMS - Cell membrane / Multi-pass membrane protein

2.A.18.2.1  General amino acid permease 1, AAP1 of 485 aas and 11 TMSs. It transports most neutral and acidic amino acids but not aspartate or the basic amino acids. It also transports the L-valine-phenazine-1-carboxylic acid conjugate (L-val-PCA) in Ricinus cotyledons (Xiao et al. 2023).
Example: AAP1 of Arabidopsis thaliana [Plants]
Substrates: amino acid, alpha-amino acid
Protein: AAP1 (Q42400) - Amino acid permease 1 - Arabidopsis thaliana (Mouse-ear cress) - 11 TMS - Cell membrane / Multi-pass membrane protein
PMIDs: 8356039, 8327465, 10548732, 11130712, 8281191, 7608199, 8567681, 9374550, 9675899, 12244056, 12148530, 17419840, 19392706
Pfam: PF01490

2.A.18.2.2  Lysine/histidine transporter, LHT1, of 446 aas and 10 or 11 TMSs (Chen and Bush 1997). It has been reported to be an amino acid-proton symporter with a broad specificity for histidine, lysine, glutamic acid, alanine, serine, proline and glycine 90. It is involved in both apoplastic transport of amino acids in leaves and their uptake by roots (Hirner et al. 2006; Svennerstam et al. 2007; Svennerstam et al. 2008). There is some controversy about which amino acids it can take up, but it may play a role in fungicide uptake (Wu et al. 2021). There are six LHT genes in rice. The four members of cluster 1 show broad amino acid selectivity, while OsLHT5 and OsLHT6 may transport other substrates besides amino acids. The six OsLHT genes have different expression patterns at different developmental stages and in different tissues (Fan et al. 2023). Some OsLHT genes are responsive to PEG, NaCl and cold treatments.
Example: LHT1 of Arabidopsis thaliana [Plants]
Substrates: lysine, L-lysine, glycine, alanine, glutamic acid, serine, histidine
Protein: LHT1 (Q9FKS8) - Lysine histidine transporter 1 - Arabidopsis thaliana (Mouse-ear cress) - 10 TMS - Cell membrane / Multi-pass membrane protein
PMIDs: 9390441, 9679202, 9872454, 14593172, 15361141, 16816136, 17293438, 18681934
Pfam: PF01490

2.A.18.2.3  General amino acid transporter 3, AAP3 (transports all neutral, acidic and basic amino acids tested)PlantsAAP3 of Arabidopsis thaliana
Substrates: alpha-amino acid
Protein: AAP3 (Q39134) - Amino acid permease 3 - Arabidopsis thaliana (Mouse-ear cress) - 11 TMS - Cell membrane
PMIDs: 7608199, 11130712, 14593172, 10359089, 12148530, 15361541, 18681934
Pfam: PF01490

2.A.18.2.4  General amino acid transporter 6, AAP6 (transports all neutral and acidic amino acids tested including aspartate, and basic amino acids are transported with low affinity) (Okumoto et al., 2002)PlantsAAP6 of Arabidopsis thaliana
Substrates: alpha-amino acid
Protein: AAP6 (P92934) - Amino acid permease 6 - Arabidopsis thaliana (Mouse-ear cress) - 10 TMS - Cell membrane / Multi-pass membrane protein
PMIDs: 8776904, 10718197, 12244056, 12148530, 19755569
Pfam: PF01490

2.A.18.2.5  General amino acid transporter 8, AAP8 (transports all amino acids, but the basic amino acids are transported with low affinity (Okumoto et al., 2002)). It is a proton symporter with broad specificity for acidic and neutral amino acids, and is important for seed development (Schmidt et al. 2007) as well as phloem loading with amino acids (Santiago and Tegeder 2016). It contributes (as does AAP1) to grain quality (Yang et al. 2021).
Example: AAP8 of Arabidopsis thaliana [Plants]
Substrates: alpha-amino acid
Protein: AAP8 (O80592) - Amino acid permease 8 - Arabidopsis thaliana (Mouse-ear cress) - 11 TMS - Cell membrane / Multi-pass membrane protein
PMIDs: 12244056, 11130712, 17476526
Pfam: PF01490

2.A.18.2.6  Lysine-Histidine Transporter-7 (LHT7) found in mature pollen (Bock et al., 2006) (most like 2.A.18.2.2; 30% identity)
Example: LHT7 of Arabidopsis thaliana (Q84WE9) [Plants]
Substrates: lysine, histidine
Protein: At4g35180 (Q84WE9) - Lysine histidine transporter-like 7 - Arabidopsis thaliana (Mouse-ear cress) - 10 TMS - Cell membrane / Multi-pass membrane protein
PMIDs: 10617198, 14593172, 15361141
Pfam: PF01490

2.A.18.2.7  Amino acid permease 2 (Amino acid transporter AAP2)PlantsAAP2 of Arabidopsis thaliana
Substrates: alpha-amino acid
Protein: AAP2 (Q38967) - Amino acid permease 2 - Arabidopsis thaliana (Mouse-ear cress) - 11 TMS - Cell membrane / Multi-pass membrane protein
PMIDs: 8618839, 11130714, 14593172, 8281191, 7608199, 9675899, 12148530
Pfam: PF01490

2.A.18.2.8  Lysine histidine transporter-like 8 (Amino acid transporter-like protein 1)PlantsAATL1 of Arabidopsis thaliana
Substrates: lysine, histidine
Protein: AATL1 (Q9SX98) - Lysine histidine transporter-like 8 - Arabidopsis thaliana (Mouse-ear cress) - 10 TMS - Cell membrane / Multi-pass membrane protein
PMIDs: 11130712, 14593172, 15308754, 15361141
Pfam: PF01490

2.A.18.2.9  Lysine/histidine transporter 2 (AtLHT2) (Amino acid transporter-like protein 2). There are 15 LHTs in maize (Zea mays) (Rabby et al. 2022).
Example: LHT2 of Arabidopsis thaliana [Plants]
Substrates: lysine, histidine
Protein: LHT2 (Q9LRB5) - Lysine histidine transporter 2 - Arabidopsis thaliana (Mouse-ear cress) - 10 TMS - Cell membrane / Multi-pass membrane protein
PMIDs: 11130712, 15361141
Pfam: PF01490

2.A.18.2.10  Probable amino acid permease 7 (Amino acid transporter AAP7)PlantsAAP7 of Arabidopsis thaliana
Substrates: alpha-amino acid
Protein: AAP7 (Q9FF99) - Probable amino acid permease 7 - Arabidopsis thaliana (Mouse-ear cress) - 11 TMS - Cell membrane / Multi-pass membrane protein
PMIDs: 12244056, 9330910, 14593172, 19423640
Pfam: PF01490

2.A.18.2.11  Transporter for amino acids and GABA, AAT2, of 1564 aas and 12 TMSs, 11 at the N-terminal part of the protein, and 1 at the C-terminus (Wunderlich 2022).
Example: AAT2 of Plasmodium falciparum
Substrates: amino acid, gamma-aminobutyric acid
Protein: PF3D7_1208400 (Q8I5W4) - Amino acid transporter, putative - Plasmodium falciparum (isolate 3D7) - 11 TMS

2.A.18.2.12  Transporter of amino acids (e.g., Leu, Met) and/or Ca2+, AAAP3 or ICM1, of 1944 aas and possibly 11 TMSs in a 5 (N-terminal) + 5 (550 to 660) +1 (C-terminal) (Wunderlich 2022).
Example: AAAP3 of Plasmodium falciparum
Substrates: calcium(2+), amino acid
Protein: ICM1 (Q8I5A6) - Amino acid transporter, putative - Plasmodium falciparum (isolate 3D7) - 10 TMS

2.A.18.2.13  γ-Aminobutyrate transporter, GAT1 of 451 aas and 11 TMSs.
Example: GAT1 of Arabidopsis thaliana
Substrates: gamma-aminobutyric acid
Protein: GAT1 (F4HW02) - GABA transporter 1 - Arabidopsis thaliana (Mouse-ear cress) - 11 TMS - Cell membrane / Multi-pass membrane protein

2.A.18.2.14  
Substrates: amino acid
Protein: AAP4 (Q9FN04) - Amino acid permease 4 - Arabidopsis thaliana (Mouse-ear cress)

2.A.18.3.1  Proline permease 1 Plants Prt1 of Arabidopsis thaliana
Substrates: proline
Protein: PROT1 (P92961) - Proline transporter 1 - Arabidopsis thaliana (Mouse-ear cress) - 11 TMS - Cell membrane / Multi-pass membrane protein
PMIDs: 10617197
Pfam: PF01490

2.A.18.3.2  Proline/GABA/glycine betaine permease, ProT1, of 414 aas and 11 TMSs. Genome-wide identification of the proline transporter family in non-heading chinese cabbage and functional analysis of BchProT1 under heat stress in this organism (Tian et al. 2023).
Example: ProT1 of Lycopersicon esculentum [Plants]
Substrates: glycine betaine, gamma-aminobutyric acid, proline
Protein: ProT1 (Q9XE48) - ProT1 - Lycopersicon esculentum (Tomato) - 11 TMS - Cell inner membrane / Multi-pass membrane protein
PMIDs: 10072398
Pfam: PF01490

2.A.18.3.3  Proline transporter, ProT2 of 439 aas and 11 TMSs. SlProT1 and SlProT2 genes seem to be more active than the others in response to abiotic stress conditions, but all are active (Akbudak and Filiz 2020).
Example: ProT2 of Solanum lycopersicum (Tomato) (Lycopersicon esculentum)
Substrates: proline
Protein: ProT2 (Q9XE49) - Proline transporter 2 - Solanum lycopersicum (Tomato) - 11 TMS

2.A.18.4.1  Neutral amino acid permease Fungi AAP1 of Neurospora crassa
Substrates: alpha-amino acid zwitterion
Protein: mtr (P38680) - N amino acid transport system protein - Neurospora crassa (strain ATCC 24698 / 74-OR23-1A / CBS 708.71 / DSM 1257 / FGSC 987) - 11 TMS - Membrane / Multi-pass membrane protein
PMIDs: 8001794, 12712197, 1838345
Pfam: PF01490

2.A.18.4.2  Aromatic and neutral amino acid permease, PcMtr (Trip et al., 2004)FungiPcMtr of Penicillium chrysogenum (AAT45727)
Substrates: aromatic amino acid
Protein: Q6IT47 - Aromatic and neutral aliphatic amino acid permease - Penicillium chrysogenum (Penicillium notatum) - 11 TMS - Cell membrane / Multi-pass membrane protein
PMIDs: 15581852
Pfam: PF01490

2.A.18.5.1  Vesicular γ-aminobutyric acid (GABA) and glycine transporter (Aubrey et al., 2007)
Example: UNC-47 of Caenorhabditis elegans [Animals]
Substrates: gamma-aminobutyric acid, glycine
Protein: unc-47 (P34579) - Vesicular GABA transporter - Caenorhabditis elegans - 10 TMS - Cytoplasmic vesicle membrane / Multi-pass membrane protein
PMIDs: 9349821, 9851916
Pfam: PF01490

2.A.18.5.2  The vacuolar amino acid transporter AVT1 (catalyzes uptake into yeast vacuoles of large neutral amino acids including tyr, gln, asn, leu and ile)YeastAVT1 of Saccharomyces cerevisiae
Substrates: alpha-amino acid
Protein: AVT1 (P47082) - Vacuolar amino acid transporter 1 - Saccharomyces cerevisiae (strain ATCC 204508 / S288c) (Baker's yeast) - 11 TMS - Vacuole membrane / Multi-pass membrane protein
PMIDs: 8641269, 11274162, 14562106, 16847258, 17330950, 18407956
Pfam: PF01490

2.A.18.5.3  The vacuolar GABA and glycine uptake transporter, VGAT. Also called "vesicular inhibitory amino acid transporter" (VIAAT); it is a 2Cl-/γ-aminobutyrate or glycine co-transporter in synaptic vesicles (Juge et al., 2009). GlyT2 and VIAAT cooperate to determine the vesicular glycinergic phenotype (Aubrey et al., 2007).
Example: VGAT of Mus musculus (O35633) [Animals]
Substrates: gamma-aminobutyric acid, glycine
Protein: Slc32a1 (O35633) - Vesicular inhibitory amino acid transporter - Mus musculus (Mouse) - 12 TMS - Cytoplasmic vesicle membrane / Multi-pass membrane protein
PMIDs: 9395291, 12573541, 15489334, 12115694, 16800626
Pfam: PF01490

2.A.18.5.4  Vesicular inhibitory amino acid transporter (GABA and glycine transporter; Solute carrier family 32 member 1; Vesicular GABA transporter; VGAT; hVIAAT). Probably functions by GABA:H+ antiport (Farsi et al. 2016). It localizes to the distal kidney tubule epithelia, especially in the inner medulla and basal portions of the lateral plasma membranes, but not in vesicles or vacuoles (Sakaew et al. 2018). De novo missense variants in SLC32A1 cause developmental and epileptic encephalopathy due to impaired GABAergic neurotransmission (Platzer et al. 2022).
Example: SLC32A1 of Homo sapiens [Animals]
Substrates: hydron, gamma-aminobutyric acid, alpha-amino acid
Protein: SLC32A1 (Q9H598) - Vesicular inhibitory amino acid transporter - Homo sapiens (Human) - 9 TMS - Cytoplasmic vesicle membrane / Multi-pass membrane protein
PMIDs: 12031963, 14702039, 11780052, 15489334, 12115694
Pfam: PF01490

2.A.18.5.5  The aggression-related transporter, CG13646 of 527 aas and 11 TMSs. Reduction in expression of CG13646 by approximately half leads to a hyperaggressive phenotype partially resembling that seen in Bully flies (Chowdhury et al. 2017). Members of this family are involved in glutamine/glutamate and GABA cycles of metabolism in excitatory and inhibitory nerve terminals. D. melanogaster provides a model for unraveling unique molecular features of epilepsy elicited by human GABA transporter 1 variants (Kasture et al. 2022).
Example: CG13646 of Drosophila melanogaster
Protein: mah (Q9VC02) - Uncharacterized protein - Drosophila melanogaster (Fruit fly) - 11 TMS

2.A.18.5.6  
Protein: KAF6266413.1

2.A.18.6.1  Neuronal glutamine (System A-like) transporter, GlnT Animals GlnT of Rattus norvegicus (Q9JM15)
Substrates: glutamine
Protein: Slc38a1 (Q9JM15) - Sodium-coupled neutral amino acid symporter 1 - Rattus norvegicus (Rat) - 11 TMS - Cell membrane / Multi-pass membrane protein
PMIDs: 10660562, 15489334, 11692272, 11756489, 12855186, 12684517, 15054072, 16023720, 17323379
Pfam: PF01490

2.A.18.6.2  Liver histidine and glutamine specific system N-like, Na+-dependent amino acid transporter, mNAT. Also called SNAT3. SNAT3 trafficking occurs in a dynamin-independent manner and is influenced by caveolin (Balkrishna et al., 2010).
Example: mNAT of Mus musculus (Q9JLL8) [Animals]
Substrates: glutamine, histidine
Protein: Slc38a3 (Q9DCP2) - Sodium-coupled neutral amino acid transporter 3 - Mus musculus (Mouse) - 11 TMS - Cell membrane / Multi-pass membrane protein
PMIDs: 10716701, 16141072, 15489334, 17242355
Pfam: PF01490

2.A.18.6.3  System N1, SNAT3 [glutamine/histidine/asparagine/alanine]:[Na+ + H+] sym/antiporter (1 aa + 2 Na+ cotransported against 1 H+ antiported out) (probable orthologue of mNAT). Li+ can substitute for Na+; system N1 can function bidirectionally. SNAT3 is a primarily a glutamine transporter required for amino acid homeostasis. Loss cannot be compensated, suggesting that this transporter is a major route of glutamine transport in the liver, brain, and kidney (Chan et al. 2015). Biallelic variants of SLC38A3 cause epileptic encephalopathy (Marafi et al. 2021). Biallelic variants of SLC38A3 cause epileptic encephalopathy (Marafi et al. 2022).
Example: SLC38A3 of Homo sapiens [Animals]
Substrates: sodium(1+), hydron, alanine, asparagine, glutamine, histidine
Protein: SLC38A3 (Q99624) - Sodium-coupled neutral amino acid transporter 3 - Homo sapiens (Human) - 11 TMS - Cell membrane / Multi-pass membrane protein
OMIM: 604437
PMIDs: 10823827, 14702039, 17974005, 16641997, 15489334, 11085536
Pfam: PF01490

2.A.18.6.4  Plasma membrane System A-like neutral amino acid transporter, SA1, SAT2 or SNAT2 (transports small, neutral aliphatic amino acids including α-(methylamino)isobutyrate, mAIB with Na+ (1:1 stoichiometry; Km = 200-500 μM)). Asparagine 82 controls the interaction of Na+ with the transporter (Zhang and Grewer, 2007). The C-terminal domain regulates transport activity through a voltage-dependent process (Zhang et al., 2011). An 11 TMS topology has been experimentally demonstrated (Ge et al. 2018).
Example: SAT2 of Rattus norvegicus (Q9JHE5) [Animals]
Substrates: sodium(1+)
Protein: Slc38a2 (Q9JHE5) - Sodium-coupled neutral amino acid symporter 2 - Rattus norvegicus (Rat) - 12 TMS - Cell membrane / Multi-pass membrane protein
PMIDs: 10747860, 10811809, 10859363, 11311116, 11716780, 12054432, 11834730, 11756489, 12021389, 16629640, 16616430, 17488712
Pfam: PF01490

2.A.18.6.5  Na+-dependent system A-like transporter, SLC38A2, System A2 or ATA2, SAT2, SNAT2, transports neutral amino acids with decreasing affinity in the order: MeAIB, Ala, Gly, Ser, Pro, Met, Asn, Gln, Thr, Leu and Phe. The neuronal system A2 has been reported to transport Asn and Gln with higher affinity than for other neutral amino acids. ATA2 is stored in the Golgi network and released by insulin stimulus in adipocytes (Hatanaka et al., 2006a). Its levels are regulated by ubiquitin ligase, Nedd4-2, which causes endocytotic sequestration and proteosomal degradation (Hatanaka et al., 2006b). SNAT2 also functions as a mammalian amino acid transceptor (transporter/receptor), acting in an autoregulatory gene expression pathway (Hyde et al., 2007). It also mediates an anion leak conductance that is differentially inhibited by transported substrates (Zhang and Grewer, 2007). It also transports homocysteine (Tsitsiou et al., 2009). It and other SLC proteins belonging to different families and subcellular compartments are subject to induced degradation by heterobifunctional ligands (Bensimon et al. 2020), thus allowing chemical control of transporter protein abundance.
Example: SLC38A2 of Homo sapiens [., Animals]
Substrates: (S)-3-aminoisobutyric acid, L-methionine, alpha-amino acid, L-asparagine, L-threonine, L-glutamine, L-proline, L-alanine, L-leucine, L-serine, glycine, L-phenylalanine
Protein: SLC38A2 (Q96QD8) - Sodium-coupled neutral amino acid symporter 2 - Homo sapiens (Human) - 12 TMS - Cell membrane / Multi-pass membrane protein
OMIM: 605180
PMIDs: 10930503, 10718198, 12168954, 14702039, 15489334, 14623874, 15922329, 15951569, 15561425, 17081983, 16621798, 16616430, 18083107, 18669648, 19413330, 19534553, 19690332, 17389395
Pfam: PF01490

2.A.18.6.6  The vacuolar amino acid transporter, AVT6 (catalyzes efflux from yeast vacuoles of acidic amino acids, Asp and Glu)YeastAVT6 of Saccharomyces cerevisiae (P40074)
Substrates: alpha-amino acid
Protein: AVT6 (P40074) - Vacuolar amino acid transporter 6 - Saccharomyces cerevisiae (strain ATCC 204508 / S288c) (Baker's yeast) - 10 TMS - Vacuole membrane / Multi-pass membrane protein
PMIDs: 9169868, 7668045, 11274162, 16847258, 18407956
Pfam: PF01490

2.A.18.6.7  The Na-dependent alanine/α-(methylamino) isobutyric acid-transporting system A, ATA3 or SNAT4. Transports most neutral short chain amino acids electrogenically. Present only in liver and skeletal muscle. 47% and 57% identical to ATA1 and ATA2, respectively. A 10TMS topology [with N-and C-termini outside and a large N-glycosylated, extracellular loop domain (residues 242-335)] has been established (Shi et al., 2011). (Km(ALA)= 4mM; Na+:Ala= 1:1) (Sugawara et al., 2000)
Example: ATA3 of Rattus norvegicus (Q9EQ25) [Animals]
Substrates: sodium(1+), alanine
Protein: Slc38a4 (Q9EQ25) - Sodium-coupled neutral amino acid transporter 4 - Rattus norvegicus (Rat) - 10 TMS - Cell membrane / Multi-pass membrane protein
PMIDs: 11118514, 15489334
Pfam: PF01490

2.A.18.6.8  Second subtype of system N; glutamine transporter, SN2. Prevalent in liver, but detectable in other tissues. Amino acid uptake is coupled to Na+ influx and H+ efflux (Nakanishi et al., 2001)
Example: SN2 of Rattus norvegicus (Q91XR7) [Animals]
Substrates: sodium(1+), hydron, glutamine
Protein: Slc38a5 (A2VCW5) - Sodium-coupled neutral amino acid transporter 5 - Rattus norvegicus (Rat) - 11 TMS - Cell membrane / Multi-pass membrane protein
PMIDs: 11698233, 15489334, 15390093, 16629640
Pfam: PF01490

2.A.18.6.9  Arginine-specific transporter, AAP3 (KM (Arg) = 2μM)ProtozoaAAP3 of Leishmania donovani (Q86G79)
Substrates: arginine
Protein: Q86G79 - Arginine transporter AAP3 - Leishmania donovani - 11 TMS - Vacuole membrane / Multi-pass membrane protein
PMIDs: 15522240, 16556218
Pfam: PF01490

2.A.18.6.10  Vacuolar broad specificity amino acid transporter 5 Avt5. Transports histidine, gluatmate, tyrosine, arginine, lysine and serine (Chardwiriyapreecha et al., 2010).
Example: Avt5 of Saccharomyces cerevisiae (P38176) [Yeast]
Substrates: alpha-amino acid
Protein: AVT5 (P38176) - Vacuolar amino acid transporter 5 - Saccharomyces cerevisiae (strain ATCC 204508 / S288c) (Baker's yeast) - 11 TMS - Vacuole membrane / Multi-pass membrane protein
PMIDs: 7502586, 7813418, 11274162, 12748633
Pfam: PF01490

2.A.18.6.11  SLC38 member 6, SNAT6. Na+-dependent synaptic vesicle amino acid release porter (Gasnier, 2004) (transports amino acids,glutamate, glutamine, glycine and γ-amino butyric acid (GABA)). It seems to be the only glutamine transporter in the brain, being present in excitatory neurons, particularly at the synapses (Bagchi et al. 2014). Glutamine uptake via SNAT6 and caveolin (TC# 8.A.26) regulates the glutamine-glutamate cycle (Gandasi et al. 2021). It exhibits a high degree of specificity for glutamine and glutamate, and the presence of these substrates enables formation of SNAT6-caveolin complexes that aid in sodium-dependent trafficking. Interacting partners of SNAT6 include CTP synthase 2 (CTPs2), phosphate-activated glutaminase (Pag; Kvamme et al. 2001), and glutamate metabotropic receptor 2 (Grm2; TC# 9.A.14.7.9) (Gandasi et al. 2021).
Example: SLC38A6 of Homo sapiens [Animals]
Substrates: alpha-amino acid
Protein: SLC38A6 (Q8IZM9) - Solute carrier family 38 member 6 - Homo sapiens (Human) - 11 TMS - Membrane / Multi-pass membrane protein
PMIDs: 12508121, 15489334, 12845534
Pfam: PF01490

2.A.18.6.12  Solute carrier family 38, member 8, SLC38A8, expressed only in the eye. This protein is probably a Na+/H+-dependent amino acid (glutamine) transporter which when defective, gives rise to foveal hypoplasia associated with congenital nystagmus and reduced visual acuity, FHONDA (Perez et al. 2014). SLC38A8 mutations exhibit arrest of retinal development at an early stage, resulting in a poorly developed retina with a severe phenotype (Kuht et al. 2020). Severe arrest of foveal development was identified in patients with variants of SLC38A8, and a brief summary of the clinical and genetic characteristics of the pathogenic SLC38A8 variants has been described (Ren et al. 2024). Thus, foveal hypoplasia (FH) can be caused by variants of SLC38A8 (Ren et al. 2024).
Example: SLC38A8 of Homo sapiens [Animals]
Substrates: alpha-amino acid
Protein: SLC38A8 (A6NNN8) - Solute carrier family 38 member 8 - Homo sapiens (Human) - 11 TMS - Membrane / Multi-pass membrane protein
PMIDs: 15616553
Pfam: PF01490